Curated chemical-gene interactions, Comparative Toxicogenomics Database
Organism: Pimephales promelas

Effects on cell and tissue processes:
- [N-(1,3-dimethylbutyl)-N'-phenyl-p-phenylenediamine quinone affects amino acid metabolic process] which results in increased abundance of the compound, in Liver (PMID 37451416)
- [N-(1,3-dimethylbutyl)-N'-phenyl-p-phenylenediamine quinone affects amino acid metabolic process] which results in increased abundance of the compound, in Gills (PMID 37451416)

Compound: Isoleucine (MeSH D007532)
